Operon: pepD
Species: Escherichia coli K-12 MG1655
Database: RegulonDB 14.5
Location: 254259-255716, reverse strand
Promoter sequences: the transcription start is the capital letter

Genes in order:
1. pepD (b0237): peptidase D

Transcription units:
- pepD, from promoter pepDp2, start -60 from pepD, sequence acgcgggataaagtggtattctcaaacatatctcgcaagcctgtcttgtgttgacaacatTttctgctaaccctgtgacct. Strong evidence, PMID 1695895, 31964733.
- pepD, from promoter pepDp1, start -93 from pepD, sequence agtccgcgtctttttacgcactgcctctccctgacgcgggataaagtggtattctcaaacAtatctcgcaagcctgtcttg. Strong evidence, PMID 1695895, 31964733.
- pepD, from promoter pepDp3 (sigma70), start -21 from pepD, sequence cctgtcttgtgttgacaacattttctgctaaccctgtgacctgcaatactgttttgcgggTgatcgacaaggagacttaac; repressed by CsgD. Strong evidence, PMID 1695895, 31964733.
